Candidate Homo sapiens genes, from OCR of the figure and alias matching: MDM2, HSD17B10, PFKP, PKM, PRCP, LDHA, PGAM2, CHUK, GAPDH, TIGAR, GPI, TYMS, PGAM4, ALDOA, BPGM, TPI1, AP2M1

Caption: Protein-protein interaction (PPI) network and functional analysis of PGAM1. The different colors at the edge of the network indicate the applied bioinformatics methods: coexpression, website prediction, pathway, physical interaction, and colocalization.
Paper: Corrigendum to “Expression and Gene Regulation Network of Metabolic Enzyme Phosphoglycerate Mutase Enzyme 1 in Breast Cancer Based on Data Mining”. Yongxuan Wang, et al. Biomed Res Int. 2021;2021:9764265. PMC8310438, F1
Pathway figure: Corrigendum to “Expression and Gene Regulation Network of Metabolic Enzyme Phosphoglycerate Mutase Enzyme 1 in Breast Cancer Based on Data Mining”
